Riboflavin biosynthesis in Escherichia coli (strain SE11)

Class: Cofactor biosynthesis

Sub-pathway: 2-hydroxy-3-oxobutyl phosphate from D-ribulose 5-phosphate
Step 1 of 1: 3,4-dihydroxy-2-butanone 4-phosphate synthase, gene ribB (ECSE_3322), UniProt B6I413, EC 4.1.99.12
  D-ribulose 5-phosphate = (2S)-2-hydroxy-3-oxobutyl phosphate + formate + H(+) [RHEA:18457]
  Cofactors: Mg(2+), Mn(2+)
  Function: Catalyzes the conversion of D-ribulose 5-phosphate to formate and 3,4-dihydroxy-2-butanone 4-phosphate.
  Evidence for the pathway: by sequence model

Sub-pathway: 5-amino-6-(D-ribitylamino)uracil from GTP
Step 1 of 4: GTP cyclohydrolase-2, gene ribA (ECSE_1327), UniProt B6I9Z2, EC 3.5.4.25
  GTP + 4 H2O = 2,5-diamino-6-hydroxy-4-(5-phosphoribosylamino)-pyrimidine + formate + 2 phosphate + 3 H(+) [RHEA:23704]
  Cofactors: Zn(2+)
  Function: Catalyzes the conversion of GTP to 2,5-diamino-6-ribosylamino-4(3H)-pyrimidinone 5'-phosphate (DARP), formate and pyrophosphate.
  Evidence for the pathway: by sequence model

Sub-pathway: riboflavin from 2-hydroxy-3-oxobutyl phosphate and 5-amino-6-(D-ribitylamino)uracil
Step 1 of 2: 6,7-dimethyl-8-ribityllumazine synthase, gene ribH (ECSE_0437), UniProt B6HZL6, EC 2.5.1.78
  (2S)-2-hydroxy-3-oxobutyl phosphate + 5-amino-6-(D-ribitylamino)uracil = 6,7-dimethyl-8-(1-D-ribityl)lumazine + phosphate + 2 H2O + H(+) [RHEA:26152]
  Function: Catalyzes the formation of 6,7-dimethyl-8-ribityllumazine by condensation of 5-amino-6-(D-ribitylamino)uracil with 3,4-dihydroxy-2-butanone 4-phosphate. This is the penultimate step in the biosynthesis of riboflavin.
  Evidence for the pathway: by sequence model
